MMP28: innate immunity interactions
Curated in InnateDB. Organism: Homo sapiens.

- MMP28 interacts with FURIN (physical association; MMP28 dna). anti tag coimmunoprecipitation, fibroblast, kidney, PMID 21152186
- SP1 interacts with MMP28 (transcriptional regulation; MMP28 dna). electrophoretic mobility supershift assay, epithelial cell, cervical cancer cell line, PMID 20144149
- STRAP interacts with MMP28 (transcriptional regulation; MMP28 dna). pull down, epithelial cell, cervical cancer cell line, PMID 20144149